resorcinol degradation

Organisms with evidence: Corynebacterium glutamicum ATCC 13032, Rhizobium sp. MTP-10005, Paraburkholderia phenoliruptrix, Rhodococcus opacus, Rhodococcus jostii RHA1, Cupriavidus pinatubonensis JMP134, Sphingobium indicum, Pseudomonas knackmussii, Pseudomonas sp. P51, Sphingobium chlorophenolicum, Hydrogenophaga intermedia
Source: MetaCyc
The source copy stores no step order; order and directions below are inferred from shared metabolites.

Identifier: P343-PWY
Pathway class: Aromatic Compound Degradation
Expected taxonomic range: Bacteria

Steps:
1. resorcinol + NADPH + oxygen + H+ => hydroxyquinol + NADP+ + H2O (EC 1.14.13.219; RXN-17557)
   enzyme: resorcinol 4-hydroxylase (NADPH) [Corynebacterium glutamicum], encoded by Cgl1158
2. hydroxyquinol + oxygen => 2 H+ + 2-maleylacetate (EC 1.13.11.37; RXN-10137)
   enzyme: hydroxyquinol 1,2-dioxygenase [Rhizobium sp. MTP-10005], encoded by graB (A1IIX3); cofactors: Fe3+
   enzyme: 1,2,4-trihydroxybenzene 1,2-dioxygenase [Burkholderia phenoliruptrix], encoded by tftH (Q45076)
   enzyme: hydroxyquinol 1,2-dioxygenase [Corynebacterium glutamicum], encoded by Cgl3056, Cgl1160
   enzyme: 1,2,4-trihydroxybenzene 1,2-dioxygenase, gene not recorded; inhibited by EDTA, 2,2'-dipyridyl, azide, o-phenanthroline, Ag+, Hg2+, Mg2+
   enzyme: hydroxyquinol 1,2-dioxygenase [Rhodococcus opacus], encoded by npcC (Q6F4M7)
   enzyme: hydroxyquinol 1,2-dioxygenase [Rhodococcus jostii], encoded by tsdC (Q0SFL8)
   enzyme: 1,2,4-trihydroxybenzene 1,2-dioxygenase, encoded by pnpC (C6FI44)
3. 2-maleylacetate + NAD(P)H + H+ => 3-oxoadipate + NAD(P)+ (EC 1.3.1.32; MALEYLACETATE-REDUCTASE-RXN)
   enzyme: maleylacetate reductase, encoded by pnpE (C1I208)
   enzyme: maleylacetate reductase [Burkholderia phenoliruptrix], encoded by tftE (Q45072)
   enzyme: 2-maleylacetate reductase [Ralstonia eutropha], encoded by tcpD (Q471H8)
   enzyme: maleylacetate reductase [Sphingobium japonicum], encoded by linF (SJA_C2-04820)
   enzyme: 2-maleylacetate reductase, encoded by clcE
   enzyme: maleylacetate reductase [Pseudomonas knackmussii], encoded by clcE (O30847)
   enzyme: maleylacetate reductase [Ralstonia eutropha], encoded by tfdFI (Reut_D6463)
   enzyme: maleylacetate reductase [Corynebacterium glutamicum], encoded by Cgl1159 (Q8NR93), Cgl3057 (Q8NL91)
   enzyme: maleylacetate reductase [Rhizobium sp. MTP-10005], encoded by graC (A1IIX4)
   enzyme: maleylacetate reductase [Rhodococcus jostii], encoded by tsdD (Q0SFL7)
   enzyme: maleylacetate reductase [Rhodococcus opacus], encoded by macA (O84992)
   enzyme: 2-maleylacetate reductase [Pseudomonas sp. P51], encoded by tcbF (P27101)
   enzyme: maleylacetate reductase [Sphingobium chlorophenolicum], encoded by pcpE (Q8KN40)
   enzyme: 2-maleylacetate reductase [Hydrogenophaga intermedia], encoded by MAR

Genes (22): Cgl1158, graB, tftH, Cgl3056, Cgl1160, npcC, tsdC, pnpC, pnpE, tftE, tcpD, linF, clcE, tfdFI, Cgl1159, graC, tsdD, macA, tcbF, pcpE, Cgl3057, MAR
